# The Uncharacterized Protein from Unculturable Bacteria-5 (UPUB5) Family (TC 9.B.251)

Transporter Classification Database family. Class 9: Incompletely Characterized Transport Systems; subclass 9.B: Putative transport proteins.

The Uncharacterized Protein from Unculturable Bacteria-5 (UPUB5) Family The members of this family have sizes of about 240 - 320 aas and 6 or more TMSs. They are found only in uncultered bacteria, mostly of the CPR domain.